ARRDC4
Organism: Homo sapiens
Identifier: Q8NCT1
Protein name: Arrestin domain-containing protein 4

Regulation collected from pathway and interaction resources:
Signalling regulators without a cited paper, each activates ARRDC4: PAK1 [Wang]
AR (Androgen receptor) regulates transcription of ARRDC4 [HTRIdb; PMID 20610535]
GATA2 (Endothelial transcription factor GATA-2) induces transcription of ARRDC4 [DoRothEA-A, HOCOMOCO, ORegAnno, DoRothEA confidence A; PMID 22951020]
STAT6 (Signal transducer and activator of transcription 6) regulates transcription of ARRDC4 [PAZAR; PMID 21828071]

Intercellular roles and location: intracellular, plasma membrane, receptor